# Estra-1,3,5(10)-triene-2,17beta-diol
KEGG compound C15129
Also called: 2-Hydroxy-3-deoxyestradiol

[Properties]
- Formula: C18H24O2
- Exact mass: 272.1776
- Mol weight: 272.382

[Cross-references]
- CAS: 2259-89-4
- PubChem: 17396126
- ChEBI: 79647
- NIKKAJI: J359.191C
